EC 3.2.1.95: dextran 1,6-alpha-isomaltotriosidase

Reaction catalysed:
- Hydrolysis of (1->6)-alpha-D-glucosidic linkages in dextrans, to remove successive isomaltotriose units from the non-reducing ends of the chains
Other names: exo-isomaltotriohydrolase
Class: Hydrolases (EC 3.-.-.-) > Glycosylases (EC 3.2.-.-) > Glycosidases, i.e. enzymes hydrolyzing O- and S-glycosyl compounds (EC 3.2.1.-)
